Organisms with evidence: Foeniculum vulgare
Source: PlantCyc 17.0

Reactions in order:
1. geranyl pyrophosphate + H2O => (-)-endo-fenchol + pyrophosphate (EC 4.2.3.10)
   enzyme: (-)-endo-fenchol cyclase [Foeniculum vulgare], gene not recorded; evidence: PMID 2919880. Note: A protein with fenchol cyclase activity was purified from young leaves of Foeniculum vulgare. The enzyme was purified using a combination of (NH4)2SO4 precipitation, ion exchange chromatography and gel filtration. The enzyme catayzed the conversion of geranyl diphosphate to fenchol. The fenchol cyclase terminates the isomerization with an external nucleophile (H2O), however, rest of the mechanistic behavior is similar to other known cyclases.
   enzyme: fenchol synthase [Ocimum basilicum], encoded by FES; evidence: PMID 15516500. Note: A cDNA clone was isolated from Ocimum bascilicum. This was recombinantly expressed in E.coli and the protein was characterized. The cDNA encodes a protein sequence which is 95.1% identitical to β-myrcene synthase. The gene was named FES and it catalyzes the formation of fenchol, a-pinene, limonene, and one additional unidentified monoterpene.
2. (-)-endo-fenchol => α-fenchene
   no enzyme is linked to this step in the database
3. α-fenchene + dioxygen => α-fenchocamphorone + CO2 + H2O
   enzyme: fenchene dehydrogenase [Foeniculum vulgare], gene not recorded; evidence: PMID 7436420. Note: An enzyme extract was prepared from young leaves of Foeniculum vulgare. The enzyme fraction catalyzed the conversion of α-fenchene to α-fenchocamphorone by dehydrogenation. The enzyme proceeded only in the presence of NADP+ and the cofactor Mn2+. This reaction was subsequent to the cyclization of geranyl diphosphate to fenchol.

Genes (1): FES

The pathway described above is: fenchone biosynthesis

Identifier: PWY-6449
Pathway class: Monoterpenoid Biosynthesis
Expected taxonomic range: Viridiplantae
References: PMID 7436420

Summary:
One of the major terpenoids in the volatile oil extracted from Foeniculum vulgare is α-fenchocamphorone. Fenchone is a colorless oil, with a structure and odor similar to camphor. It is a component of absinthe. Fenchone's chemical structure is that of an irregular bicyclic monoterpene ketone, derived from the bicyclic precursors, either from geranyl diphosphate or neryl pyrophosphate. This pathway depicts the cyclization of geranyl diphosphate to form fenchol, followed by rearrangement of fenchol to α-fenchene. A dehydrogenation step changes the α-fenchene to the α-fenchocamphorone. The enzymes for this pathway have been demonstrated in the leaf extracts of Foeniculum vulgare. The purification and characterization of these enzymes are under investigations [PMID 7436420]. Fenchone is used in perfumery and as a food flavoring agent.
